Defective ABCD4 causes MAHCJ

Organism: Homo sapiens
Source: Reactome R-HSA-5683329

ATP-binding cassette sub-family D member 4 (ABCD4) is thought to mediate the lysosomal export of cobalamin (Cbl aka vitamin B12) into the cytosol, making it available for the production of Cbl cofactors. Cbl is an important cofactor for correct haematological and neurological functions. Defects in ABCD4 can cause methylmalonic aciduria and homocystinuria, cblJ type (MAHCJ; MIM:614857), a genetically heterogeneous metabolic disorder of Cbl metabolism characterised by decreased levels of the coenzymes adenosylcobalamin (AdoCbl) and methylcobalamin (MeCbl). Clinically, symptoms include feeding difficulties, poor growth, hypotonia, lethargy, anaemia and delayed development (Coelho et al. 2012).
Evidence (PubMed): 22922874

Parent pathway: ABC transporter disorders; Defects in cobalamin (B12) metabolism

Steps:

Step 1. Defective ABCD4:LMBRD1 does not transport Cbl from lysosomal lumen to cytosol
Failed reaction: it does not take place, and no products form. Normal inputs: Cbl [lysosomal lumen] + H2O [cytosol] + ATP [cytosol]
Defective catalyst: ABCD4 mutant:LBRD1 complexes [lysosomal membrane], lacking its normal ABC-type vitamin B12 transporter activity (EC 7.6.2.8)
ATP-binding cassette sub-family D member 4 (ABCD4) is thought to mediate the lysosomal export of cobalamin (Cbl aka vitamin B12) into the cytosol, making it available for the production of Cbl cofactors. Cbl is an important cofactor for correct haematological and neurological functions. Defects in ABCD4 can cause methylmalonic aciduria and homocystinuria, cblJ type (MAHCJ; MIM:614857), a genetically heterogeneous metabolic disorder of Cbl metabolism characterised by decreased levels of the coenzymes adenosylcobalamin (AdoCbl) and methylcobalamin (MeCbl). Clinically, symptoms include feeding difficulties, poor growth, hypotonia, lethargy, anaemia and delayed development. Mutations causing MAHCJ include Y319C and E583Lfs*9 (Coelho et al. 2012).
Where:
  Cbl = cob(III)alamin
  ABCD4 mutant:LBRD1 complexes = any of ABCD4 E583Lfs*9:LMBRD1, ABCD4 Y319C:LMBRD1
  ABCD4 E583Lfs*9:LMBRD1 = complex of LMBRD1, ABCD4 E583Lfs*9
  ABCD4 E583Lfs*9: with Replacement of residues 583 to 590 by LRSFIPWF
  ABCD4 Y319C:LMBRD1 = complex of LMBRD1, ABCD4 Y319C
Evidence (PubMed): 22922874

Genes (2): ABCD4, LMBRD1